IGF2R (insulin-like growth factor 2 receptor)
Signalling relations curated in SPIKE. Organism: Homo sapiens.

- Upstream: IGF2 activates (+) IGF2R by physical interaction [Harris 2011, PMID 20980691]
- Upstream: MIR657 inhibits (-) IGF2R. ELISA [Lv 2008, PMID 18602895]
- Downstream: IGF2R inhibits (-) IGF2 by physical interaction [Harris 2011, PMID 20980691]
- Interacts with: IGF2 [PMID 18046459, 20980691]; PACS1 [PMID 16977309]; TRAF6 (Y2H) [PMID 17145710, 17353931]; TGOLN2 [PMID 16977309]; GGA2 (Y2H) [PMID 11387475]; GGA1 (Y2H) [PMID 11387475]; GGA3 (Y2H) [PMID 11387475]; EEA1 [PMID 16977309]